Topological model of PAQR3 and the autophagy pattern regulated by PAQR3 (A) PAQR3 is a seven-time transmembrane protein located on the Golgi body with N-terminal toward the cytoplasm amd C-terminal toward Golgi lumen
Characterization of the Golgi scaffold protein PAQR3, and its role in tumor suppression and metabolic pathway compartmentalization. Lan Lei, et al. Cancer Manag Res. 2020;12:353-362. PMC6970510, F1

The topological model of PAQR3 and the autophagy pattern regulated by PAQR3 (A) PAQR3 is a seven-time transmembrane protein located on the Golgi body with N-terminal toward the cytoplasm amd C-terminal toward Golgi lumen. Feng L, Xie X, Ding Q, et al. Spatial regulation of Raf kinase signaling by RKTG. Proc Natl Acad Sci U S A. 2007;104(36):14348–14353. Copyright (2007) National Academy of Sciences, U.S.A. (B) Activated AMPK phosphorylated PAQR3 at position 32 threonine during glucose starvation, promoting autophagy initiation, permission from EMBO.
